Mycoplasma genitalium G37: enzymatic reactions outside pathways, EC 6.5

Source: MgenCyc

Reactions:
- 2 2-Deoxy-D-ribose 5-phosphate [c] + nicotinamide adenine dinucleotide, oxidized [c] => AMP [c] + 2-Deoxy-D-ribose 5-phosphate dimer [c] + hydrogen ion [c] + nicotinamide mononucleotide [c] (EC 6.5.1.2; DNALigation)
   enzyme: DNA ligationi, encoded by DNA ligase, NAD-dependent (MG_254); located in c
- 2 2-Deoxy-D-ribose 5-phosphate [c] + nicotinamide adenine dinucleotide, oxidized [c] => AMP [c] + 2-Deoxy-D-ribose 5-phosphate dimer [c] + hydrogen ion [c] + nicotinamide mononucleotide [c] (EC 6.5.1.2; DNA_ligation_repair)
   enzyme: DNA ligation, encoded by DNA ligase, NAD-dependent (MG_254); located in c
